L-histidine degradation into L-glutamate in Streptococcus pyogenes serotype M18 (strain MGAS8232)

Class: Amino-acid degradation

Sub-pathway: N-formimidoyl-L-glutamate from L-histidine
Step 1 of 3: Histidine ammonia-lyase, gene hutH (spyM18_2147), UniProt Q8NZ46, EC 4.3.1.3
  L-histidine = trans-urocanate + NH4(+) [RHEA:21232]
  Location: Cytoplasm
  Evidence for the pathway: by sequence model
Step 3 of 3: Imidazolonepropionase, gene hutI (spyM18_2139), UniProt Q8NZ53, EC 3.5.2.7
  4-imidazolone-5-propanoate + H2O = N-formimidoyl-L-glutamate [RHEA:23660]
  Cofactors: Zn(2+), Fe(3+)
  Location: Cytoplasm
  Evidence for the pathway: by sequence model

Sub-pathway: L-glutamate from N-formimidoyl-L-glutamate (hydrolase route)
Step 1 of 1: Formimidoylglutamase, gene hutG (spyM18_2148), UniProt Q8NZ45, EC 3.5.3.8
  N-formimidoyl-L-glutamate + H2O = formamide + L-glutamate [RHEA:22492]
  Cofactors: Mn(2+)
  Function: Catalyzes the conversion of N-formimidoyl-L-glutamate to L-glutamate and formamide.
  Evidence for the pathway: by sequence model
